Pathway figure: Functional characteristics and research trends of PDE11A in human diseases
Paper: Functional characteristics and research trends of PDE11A in human diseases. Gyeyeong Kong, et al. Mol Med Rep. 2022 Oct;26(4):298. PMC9434997, F1

Caption: General cyclic AMP signaling pathway. cAMP is a nucleotide that acts as an important secondary transporter in numerous signal transmission pathways. The generation of cAMP is regulated by AC in a G-protein-dependent manner. The decomposition of cAMP is regulated by PDE. cAMP is involved in several signal transmission pathways, including controlling ion channel operation and PKA activity. When PKA is activated, phosphorylation of CREB activates the transcription of various target genes. This regulates various cell functions, including cell proliferation and differentiation, gene transcription, and protein expression. AC, adenylyl cyclase; CREB, cAMP reactive element binding protein; GPCR, G-protein-coupled receptor; PDE, phosphodiesterase; PKA, protein kinase A.
